Kim2021 - Development of a Genome-Scale Metabolic Model and Phenome Analysis of the Probiotic Escherichia coli Strain Nissle 1917 (BioModels BIOMD0000001062): Benzoate degradation
Organism: Escherichia coli
4 reactions and 7 genes.
The model assigns no subsystems; reactions are grouped by the KEGG pathway of their KEGG reaction, so a group may be only a fragment of its pathway.

reaction | equation | compartment | EC | gene rule | PMID
ACALD: Acetaldehyde dehydrogenase (acetylating) | Acetaldehyde + NAD+ + CoA ⇌ NADH + Acetyl-CoA + H+ | cytosol | 1.2.1.10 | adhE [ECOLIN_RS07500] | -
ACACT1r: Acetyl-CoA C-acetyltransferase | 2 Acetyl-CoA ⇌ Acetoacetyl-CoA + CoA | cytosol | 2.3.1.9 | atoB [ECOLIN_RS12985] or fadI [ECOLIN_RS13555] or fadA [ECOLIN_RS22165] | -
ECOAH1: 3-hydroxyacyl-CoA dehydratase (3-hydroxybutanoyl-CoA) | (S)-3-Hydroxybutanoyl-CoA ⇌ Crotonoyl-CoA + H2O | cytosol | 4.2.1.150, 4.2.1.17, 4.2.1.55 | fadJ [ECOLIN_RS13550] or fadB [ECOLIN_RS25970] | -
3OXCOAT: 3-oxoadipyl-CoA thiolase | 3-Oxoadipyl-CoA + CoA → Acetyl-CoA + Succinyl-CoA | cytosol | 2.3.1.16, 2.3.1.174 | C_RS16335 [ECOLIN_RS15960] | -

Genes: adhE, fadJ, fadB, atoB, fadI, fadA, C_RS16335